Organism: Mus musculus

Receptors in cell-cell communication lists:
- Gpr19 (Probable G protein-coupled receptor 19): listed by CellChatDB v2, ConnectomeDB2025, LIANA mouse consensus; [this ligand] signalling; secreted signaling; PMID 28476646

Ligand: Enho
Protein name: Adropin